Relations of Homo sapiens PAPOLA in Comparative Toxicogenomics Database, through Pathway Commons
Gene-to-gene relations here were derived automatically, often by joining two papers through a shared chemical. They need not mean that one gene acts on the other.

PAPOLA has its expression controlled by NOG [PMID 27188386].
PAPOLA has its state changed by ABCB1 [PMID 25728017, 28903495]; ALAD [PMID 16341691, 19515364, 20510440, 28903495, 30025905, 30081045]; ALDH2 [PMID 28212632, 28903495]; BACH1 [PMID 28903495, 36096218]; GCLM [PMID 25728017, 28903495]; GSTT1 [PMID 25728017, 28903495]; HECTD4 [PMID 28212632, 28903495]; MT2A [PMID 22005883, 28903495]; MYL2 [PMID 28212632, 28903495]; OGA; SLC11A2 [PMID 25483413, 28903495]; SLC4A7 [PMID 17687451, 28903495]; STIM1 [PMID 24953315, 28903495]; TRPC1 [PMID 24953315, 28903495]; VDR [PMID 19515364, 20692022, 23433214, 28903495].
PAPOLA is affected by 17beta-estradiol [PMID 11179685]; 2,2',4,4'-Tetrabromodiphenyl ether [PMID 31675489]; 2,3,7,8-tetrachlorodibenzodioxine [PMID 11179685]; 2,4,6-tribromophenol [PMID 31675489]; 2,4-dibromophenyl 2,4,6-tribromophenyl ether [PMID 31675489]; 3,3'-diindolylmethane [PMID 11179685]; AM-251 [PMID 16500647]; Arsenic [PMID 25304211]; FR900359 [PMID 37730182]; Resveratrol [PMID 23557933]; acrolein [PMID 32699268, 32845096]; acrylamide [PMID 32763439]; all-trans-retinoic acid [PMID 15498508]; alpha-pinene [PMID 32699268]; benzo[a]pyrene [PMID 27901495, 32717239]; benzo[a]pyrene diol epoxide I [PMID 20018196, 26238291]; bisphenol A [PMID 31675489]; bortezomib [PMID 20977926]; cadmium dichloride [PMID 18560533]; caffeine [PMID 35688186]; cobalt dichloride [PMID 19376846, 21139344]; copper(II) oxide [PMID 22077320]; copper(II) sulfate [PMID 19549813]; coumestrol [PMID 19167446]; cyclosporin A [PMID 20106945, 25562108].
PAPOLA is affected by decabromodiphenyl ether [PMID 31675489]; diazinon [PMID 22964155]; dorsomorphin [PMID 27188386]; enzyme inhibitor [PMID 23301498]; ethyl methanesulfonate [PMID 23649840]; formaldehyde [PMID 23649840]; ivermectin [PMID 32959892]; lead(0) [PMID 28903495]; methyl methanesulfonate [PMID 23649840]; methylmercury chloride [PMID 26272509]; ochratoxin A [PMID 22124623]; ozone [PMID 32699268, 32845096]; rotenone [PMID 33512557]; sodium arsenite [PMID 28589171]; sunitinib [PMID 31533062]; tamibarotene [PMID 15498508]; tert-butyl hydroperoxide [PMID 15336504]; trichostatin A [PMID 24935251, 26272509, 27188386]; valproic acid [PMID 17963808, 23179753]; versicolorin A [PMID 32106047]; volatile organic compound [PMID 32699268].